Relations of Homo sapiens FAM227B in Comparative Toxicogenomics Database, through Pathway Commons
This database curates links between chemicals and genes. Its gene-to-gene pairs are inferred by rule, often only because both genes are linked to the same chemical, so the cited papers may not show a direct effect.

FAM227B has its expression controlled by NOG [PMID 27188386].
FAM227B is affected by 17beta-estradiol [PMID 31614463]; S-(1,2-dichlorovinyl)-L-cysteine [PMID 35811015]; aflatoxin B1 [PMID 27153756]; butanal [PMID 26079696]; dorsomorphin [PMID 27188386]; malathion [PMID 37047231]; methylmercury chloride [PMID 28001369]; paracetamol [PMID 22230336]; pentanal [PMID 26079696]; perfluorooctanoic acid [PMID 36326898]; phenylmercury acetate [PMID 26272509, 27188386]; sodium arsenite [PMID 34032870]; valproic acid [PMID 28001369, 29154799].